Type: protein
Organism: Homo sapiens

Curated causal relations that act on it:
DNMT1 (DNA (cytosine-5)-methyltransferase 1) increases the expression of [this protein] by transcriptional regulation (indirect).
  Evidence (PMID 18413740; Homo sapiens, HCT-116 cell): In contrast, an increase in BAG-1, BAG-3, and BAG-4 gene expression was observed in HCT116 cells overexpressing either DNMT1 (DNMT1+) or DNMT3B (DNMT3B+)

DNMT3B (DNA (cytosine-5)-methyltransferase 3B) increases the expression of [this protein] by transcriptional regulation (indirect).
  Evidence (PMID 18413740; Homo sapiens, HCT-116 cell): In contrast, an increase in BAG-1, BAG-3, and BAG-4 gene expression was observed in HCT116 cells overexpressing either DNMT1 (DNMT1+) or DNMT3B (DNMT3B+)

Regulated entity: BAG4
Identifier: O95429
Protein name: BAG family molecular chaperone regulator 4